CD3E (CD3e molecule, epsilon (CD3-TCR complex))
Signalling relations curated in SPIKE. Organism: Homo sapiens.

- Interacts with: CD3G [PMID 2138083]; NUCLEOLIN [PMID 11115514]; NCK1 [PMID 12110186]; TRAT1 [PMID 9687533]; ZAP70 [PMID 8366117]; NCK2 (IP) [PMID 16713569]; UNC119 [PMID 14757743]